Organism: Mus musculus
Source: UbiBrowser, known E3 ligase substrates

Substrates (2):
- Icam1 (intercellular adhesion molecule 1): PMID 22199232
- Cd4 (CD4 antigen): PMID 22199232

E3 family: RING
E3 ubiquitin ligase: Marchf9 (membrane associated ring-CH-type finger 9)
